MIR141: innate immunity interactions
Curated in InnateDB. Organism: Homo sapiens.

EGR1 interacts with MIR141 (physical association; MIR141 dna). chromatin immunoprecipitation assay, lymphocyte, chronic myeloid leukemia cell line, PMID 20811575
SMAD2 interacts with MIR141 (transcriptional regulation; MIR141 rna, SMAD2 rna). enzymatic study, anaplastic thyroid cancer cell, PMID 20498632
TGFBR1 interacts with MIR141 (transcriptional regulation; MIR141 rna, TGFBR1 rna). enzymatic study, anaplastic thyroid cancer cell, PMID 20498632